Pathway figure: Continuous microinjury-triggered cytokines activating EPCs to treat DFU
Paper: Remote Continuous Microinjury-Triggered Cytokines Facilitate Severe Diabetic Foot Ulcer Healing via the Ras/Raf/MEK/ERK Pathway. Xiajie Huang, et al. J Inflamm Res. 2025;18(NA). PMC11808219, F12
Text mining of the figure suggests these Homo sapiens genes: VEGFA, VEGFB, VEGFC, VEGFD, PGF, PDGFB, MSC, SLC25A37, KRAS, HRAS, NRAS, XYLT2, SOS1, SOS2, GRB2, MTG1, MAP2K7, MAP2K1, MAP2K2, EPHB2, MAPK1, MAPK3, MYC

Caption: Model of continuous microinjury-triggered cytokines activating EPCs to treat DFU. The question mark (middle left) represents the research question of the current study – how continuous microinjuries (ie, tibial transport) contribute to remote tissue repair (ie, foot wound healing). The model proposed based on the results of the current study is that TTT mediates the production of cytokines (such as TGF-β1, PDGF-BB, and VEGF) which in turn activate EPCs via the Ras/Raf/MEK/ERK pathway, leading to EPC proliferation in the bone marrow and migration into the peripheral blood. EPCs further travel to the foot wound through the peripheral circulation, contributing to different effects including angiogenesis, granulation tissue formation, and ultimately wound healing. In addition, some of the secreted cytokines travel directly to the foot wound and enhance wound healing. The circles of different colors indicate different cytokines triggered by TTT
